TLN1 (Homo sapiens): relations recorded in Comparative Toxicogenomics Database
This database curates links between chemicals and genes. Its gene-to-gene pairs are inferred by rule, often only because both genes are linked to the same chemical, so the cited papers may not show a direct effect.

TLN1 controls expression of CDH1 [PMID 29108245]; CDH2 [PMID 29108245]; SNAI2 [PMID 29108245]; VIM [PMID 29108245].
TLN1 has its expression controlled by FGF2 [PMID 37664457]; INS [PMID 28628672].
TLN1 has its state changed by OGA.
TLN1 is affected by 2,2',4,4'-Tetrabromodiphenyl ether [PMID 19095052]; 3-isobutyl-1-methyl-7H-xanthine [PMID 28628672]; 4,4'-sulfonyldiphenol [PMID 34186270]; Arsenic Trioxide [PMID 25419056]; Bisphenol B [PMID 34186270]; CGP 52608 [PMID 28238834]; FR900359 [PMID 37730182]; Selenium [PMID 19244175]; Vitamin E [PMID 19244175]; Zinc deficiency [PMID 22171008]; aflatoxin B1 [PMID 27153756, 30157460]; aristolochic acid A [PMID 33212167]; benzo[a]pyrene [PMID 26238291, 27901495, 30157460]; bis(2-ethylhexyl) phthalate [PMID 31163220]; bisphenol A [PMID 31629898, 34186270, 37567409]; bisphenol F [PMID 28628672, 34186270]; butanal [PMID 26079696]; cadmium dichloride [PMID 24527689]; caffeine [PMID 35688186]; dexamethasone [PMID 28628672]; dicrotophos [PMID 28302478]; doxorubicin [PMID 29803840]; enzyme inhibitor [PMID 23301498]; indometacin [PMID 28628672]; ivermectin [PMID 32959892].
TLN1 is affected by methylmercury chloride [PMID 28001369, 34089799]; ouabain [PMID 28795476]; phenol red [PMID 31629898]; ribonucleotide; silicon dioxide [PMID 25895662]; urethane [PMID 28818685]; valproic acid [PMID 29154799].
TLN1 is in a complex with RORA.